Pathway: anguibactin biosynthesis
Organism: Vibrio anguillarum (Listonella anguillarum)

Class: Siderophore biosynthesis

Member: Anguibactin system regulator, gene angR, UniProt P0DJH0
  Function: Bifunctional protein that plays an essential role in virulence. Plays a role in both the production of the siderophore anguibactin and the regulation of iron transport genes (By similarity).
Member: Probable anguibactin biosynthesis thioesterase AngT, gene angT, UniProt P0DJG9, EC 3.1.2.-
  Function: Probable thioesterase. Involved in anguibactin production, but is not essential for virulence or iron transport gene expression (By similarity).
